GDF1: pathway-derived functional interactions
Reactome functional interaction network. Organism: Homo sapiens.

- GDF1 acts on [catalysis] SMAD2, SMAD3.
- GDF1 is functionally linked, without direction, to [same complex, shared input] ACVR1B, ACVR1C, ACVR2A, ACVR2B, CFC1, CRIPTO.
- GDF1 is functionally linked, without direction, to [same complex] NODAL.
- GDF1 is inhibited by (-) [inhibition] CER1, LEFTY1, LEFTY2.